amylovoran biosynthesis protein AmsC
KEGG ortholog K16708
Symbol: amsC

[Functional classification]
- KEGG Orthology (KO) > Not Included in Pathway or Brite > Unclassified: metabolism > Glycan metabolism

[References]
- Bugert P and Geider K. Molecular analysis of the ams operon required for exopolysaccharide synthesis of Erwinia amylovora. Mol Microbiol 15:917-33 (1995) PMID:7596293
- Yang F et al. Small-molecule inhibitors suppress the expression of both type III secretion and amylovoran biosynthesis genes in Erwinia amylovora. Mol Plant Pathol 15:44-57 (2014) PMID:23915008
